(R)-pantothenate biosynthesis in Mycobacterium leprae (strain TN)

Class: Cofactor biosynthesis

Sub-pathway: (R)-pantoate from 3-methyl-2-oxobutanoate
Step 1 of 2: 3-methyl-2-oxobutanoate hydroxymethyltransferase, gene panB (ML1635), UniProt Q9CBT0, EC 2.1.2.11
  (6R)-5,10-methylene-5,6,7,8-tetrahydrofolate + 3-methyl-2-oxobutanoate + H2O = 2-dehydropantoate + (6S)-5,6,7,8-tetrahydrofolate [RHEA:11824]
  Cofactors: Mg(2+)
  Location: Cytoplasm
  Function: Catalyzes the reversible reaction in which hydroxymethyl group from 5,10-methylenetetrahydrofolate is transferred onto alpha-ketoisovalerate to form ketopantoate.
  Evidence for the pathway: by sequence model

Sub-pathway: beta-alanine from L-aspartate
Step 1 of 1: Aspartate 1-decarboxylase, gene panD (ML0231), UniProt Q9CD57, EC 4.1.1.11
  L-aspartate + H(+) = beta-alanine + CO2 [RHEA:19497]
  Cofactors: pyruvate
  Location: Cytoplasm
  Function: Catalyzes the pyruvoyl-dependent decarboxylation of aspartate to produce beta-alanine.
  Evidence for the pathway: by sequence model

Sub-pathway: (R)-pantothenate from (R)-pantoate and beta-alanine
Step 1 of 1: Pantothenate synthetase, gene panC (ML0230), UniProt O69524, EC 6.3.2.1
  (R)-pantoate + beta-alanine + ATP = (R)-pantothenate + AMP + diphosphate + H(+) [RHEA:10912]
  Location: Cytoplasm
  Evidence for the pathway: by sequence model
